Ddias (MGI:MGI:1921291)
GO-CAM causal activity model. Organism: Mus musculus.

Annotated activities:
- Ddias acts causally upstream of or within cellular response to cytokine stimulus (occurs in fibroblast) [PMID 17515607]
- Ddias acts causally upstream of or within regulation of cell cycle [PMID 17515607]
- Ddias acts causally upstream of or within spermatid development (occurs in spermatid) [PMID 17515607]
- Ddias acts causally upstream of or within cellular response to hydroperoxide (occurs in fibroblast) [PMID 17515607]
- Ddias acts causally upstream of or within negative regulation of fibroblast apoptotic process [PMID 17515607]
- Ddias acts causally upstream of or within cellular response to gamma radiation (occurs in fibroblast) [PMID 17515607]
- Ddias acts causally upstream of or within hemopoiesis [PMID 17515607]
- Ddias has no recorded molecular function [GO_REF:0000015]
- Ddias acts causally upstream of or within DNA damage response (occurs in fibroblast) [PMID 17515607]
- Ddias acts causally upstream of or within cellular response to UV (occurs in fibroblast) [PMID 17515607]
Other statements:
- Ddias (located in cytoplasm) [PMID 17515607]
- Ddias (located in nucleus) [PMID 17515607]